Organism: Homo sapiens

Complexes listed under this subunit:
1. [this subunit] x2 [PDB; PDB:8yr4, PDB:7ekm, PDB:7dny, PDB:8yr3, PDB:7d7r, PDB:7dnz, PDB:9dbq, PDB:7d7n]

Subunit: ABCB6